PCSK6: pathway-derived functional interactions
Reactome functional interaction network. Organism: Homo sapiens.

PCSK6 acts on [catalysis] FLG, GPIHBP1, LPL, NGF, NODAL.
PCSK6 is acted on by [activation] ANGPTL3, ANGPTL4, ANGPTL8.